Summary of changes in the Wnt/Beta-catenin pathway in pancreatic adenocarcinoma
Aberrant Wnt/β-Catenin Signaling in Pancreatic Adenocarcinoma. Gang Zeng, et al. Neoplasia. 2006 Apr;8(4):279-289. PMC1600679, F7

Summary of changes in the Wnt/β-catenin pathway in pancreatic adenocarcinoma. β-Catenin activation in the form of cytoplasmic stabilization and nuclear translocation occurs secondary to increased Wnt-1 or frizzled-2 proteins or mutations in β-catenin gene (CTNNB1). This is complemented by failure of increases in β-catenin's degradation complex proteins, such as axin and APC. GSK3β increase appears inadequate as reflected by decreased phosphorylation of β-catenin at Ser45 and Thr41. The E-cadherin-β-catenin complex's contribution to cytoplasmic or nuclear β-catenin appears highly unlikely due to continued association and absent tyrosine phosphorylation. A more protective response of this complex to sequester some of the stabilized cytoplasmic β-catenins, especially in nonmetastatic tumors, could be an alternative explanation.

Candidate Homo sapiens genes, from OCR of the figure and alias matching: CTNNB1, WNT11, FZD2, GSK3B, APC
